Curated chemical-gene interactions, Comparative Toxicogenomics Database
Organism: organism not stated

Interactions in context:
- the compound binds to and results in increased activity of HRH2 protein (PMID 2884542, 7976808)

Compound: Impromidine (MeSH D017446)
